Zymomonas mobilis ZM4 (BioModels BIOMD0000001088): genome-scale metabolic model of Zymomonas mobilis

The model has 1002 reactions, 894 metabolites and 445 genes. Metabolites by compartment: cytoplasm 821, extracellular 73.
The model assigns no subsystems; reactions are grouped by the KEGG pathway of their KEGG reaction, so a group may be only a fragment of its pathway.

Subsystems (reactions, genes):
- Reactions with no subsystem: 346, 187
- Transport reactions: 82, 10
- Exchange and demand reactions: 69, 0
- Purine metabolism: 64, 46
- Fatty acid biosynthesis: 42, 11
- Pyrimidine metabolism: 36, 21
- Glycine, serine and threonine metabolism: 23, 21
- Cysteine and methionine metabolism: 22, 13
- Phenylalanine, tyrosine and tryptophan biosynthesis: 21, 19
- Alanine, aspartate and glutamate metabolism: 20, 18
- One carbon pool by folate: 20, 10
- Arginine and proline metabolism: 20, 16
- Folate biosynthesis: 20, 11
- Aminoacyl-tRNA biosynthesis: 20, 18
- Glycolysis / Gluconeogenesis: 18, 20
- Valine, leucine and isoleucine biosynthesis: 18, 12
- Porphyrin and chlorophyll metabolism: 16, 15
- Amino sugar and nucleotide sugar metabolism: 15, 13
- Pantothenate and CoA biosynthesis: 15, 14
- Carbon fixation in photosynthetic organisms: 14, 11
- Pyruvate metabolism: 14, 19
- Nicotinate and nicotinamide metabolism: 14, 8
- Lysine biosynthesis: 14, 13
- Terpenoid backbone biosynthesis: 13, 8
- Pentose phosphate pathway: 12, 9
- Peptidoglycan biosynthesis: 11, 10
- Histidine metabolism: 10, 12
- Methane metabolism: 9, 9
- Glyoxylate and dicarboxylate metabolism: 9, 6
- Vitamin B6 metabolism: 9, 4
- Fructose and mannose metabolism: 8, 6
- Carbon fixation pathways in prokaryotes: 8, 10
- Sulfur metabolism: 8, 10
- Riboflavin metabolism: 8, 6
- Citrate cycle (TCA cycle): 7, 11
- Thiamine metabolism: 7, 7
- Glutathione metabolism: 6, 8
- D-Glutamine and D-glutamate metabolism: 6, 5
- Selenocompound metabolism: 6, 5
- Chlorocyclohexane and chlorobenzene degradation: 6, 2
- Nitrogen metabolism: 5, 3
- Cyanoamino acid metabolism: 5, 3
- Starch and sucrose metabolism: 4, 3
- Inositol phosphate metabolism: 4, 2
- Valine, leucine and isoleucine degradation: 4, 3
- Tyrosine metabolism: 4, 6
- Glycerophospholipid metabolism: 4, 2
- C5-Branched dibasic acid metabolism: 4, 6
- Butanoate metabolism: 3, 4
- Biosynthesis of unsaturated fatty acids: 3, 5
- Glucosinolate biosynthesis: 3, 2
- Ubiquinone and other terpenoid-quinone biosynthesis: 3, 3
- Lipoic acid metabolism: 3, 2
- Streptomycin biosynthesis: 2, 2
- Propanoate metabolism: 2, 5
- Pentose and glucuronate interconversions: 2, 2
- Lysine degradation: 2, 1
- Tropane, piperidine and pyridine alkaloid biosynthesis: 2, 1
- Novobiocin biosynthesis: 2, 3
- D-Alanine metabolism: 2, 2
- beta-Alanine metabolism: 2, 1
- Naphthalene degradation: 2, 3
- Fluorobenzoate degradation: 2, 2
- Toluene degradation: 2, 2
- Butirosin and neomycin biosynthesis: 1, 1
- Ascorbate and aldarate metabolism: 1, 1
- Galactose metabolism: 1, 2
- Tetracycline biosynthesis: 1, 3
- Aflatoxin biosynthesis: 1, 3
- Taurine and hypotaurine metabolism: 1, 0
- Glycerolipid metabolism: 1, 1
- Benzoxazinoid biosynthesis: 1, 1
- Phenylalanine metabolism: 1, 1
- Isoquinoline alkaloid biosynthesis: 1, 2
- Lipopolysaccharide biosynthesis: 1, 1
- Biotin metabolism: 1, 1
- Biosynthesis of siderophore group nonribosomal peptides: 1, 0
- Aminobenzoate degradation: 1, 3
- Chloroalkane and chloroalkene degradation: 1, 3